Curated model of A. baumannii AYE (BioModels MODEL2406250007): D-Glutamine and D-glutamate metabolism
Organism: Acinetobacter baumannii AYE
2 reactions and 4 genes.

reaction | equation | compartment | EC | gene rule | PMID
GMNA | D glutamine → D-Glutamate + Ammonium | cytosol | - | ABAYE_RS14125 or ABAYE_RS11115 | -
Glutamate racemase | D-Glutamate ⇌ L-Glutamate | cytosol | 5.1.1.3 | ABAYE_RS00965 or ABAYE_RS16885 | -